ATP-binding cassette, subfamily B (MDR/TAP), member 9
KEGG ortholog K05656
Symbol: ABCB9, TAPL

## Pathways
ABC transporters (map02010)
Lysosome (map04142)

## Functional classification
KEGG Orthology (KO) > Brite Hierarchies > Protein families: signaling and cellular processes > Transporters
Transporters > ABC transporters, eukaryotic type > ABCB (MDR/TAP) subfamily > ABCB2, 3, 8, 9, 10 subgroups

## Genes in model organisms
Homo sapiens (human): ABCB9
Mus musculus (house mouse): Abcb9
Caenorhabditis elegans (nematode): haf-2, haf-4, haf-7, haf-9
Rattus norvegicus (rat): Abcb9
Danio rerio (zebrafish): abcb9

## Cross-references
TC: 3.A.1.209

## References
Wolters JC et al. Selective and ATP-dependent translocation of peptides by the homodimeric ATP binding cassette transporter TAP-like (ABCB9). J Biol Chem 280:23631-6 (2005) doi:10.1074/jbc.M503231200
